Kinetic measurements of one enzymatic reaction
Arthrobacter sp.: 4-hydroxybenzoyl-CoA thioesterase (EC 3.1.2.23), fcbC (Q04416). Source: Characterization of the 4-hydroxybenzoyl-coenzyme A thioesterase from Arthrobacter sp. strain SU (PMID 12732540).
  - forward direction; rate law Michaelis-Menten; recombinant; pH 7.5, 25 °C; kcat/Km(Phenylacetyl-CoA) 6.5 M^-1 s^-1, Km(Phenylacetyl-CoA) 0.00014 ± 1e-05 M, kcat 0.0009 ± 2e-05 s^-1
Bacillus halodurans: 4-hydroxybenzoyl-CoA thioesterase (EC 3.1.2.23), BH1999 (Q9KBC9). Source: The BH1999 protein of Bacillus halodurans C-125 is gentisyl-coenzyme A thioesterase (PMID 14702308).
  - forward direction; rate law Michaelis-Menten; recombinant; pH 7.5, 25 °C; kcat/Km(Phenylacetyl-CoA) 97 M^-1 s^-1, concentration(unknown compound) 4e-06 M, Km(Phenylacetyl-CoA) 0.00035 ± 5e-05 M, kcat 0.034 ± 0.002 s^-1
Homo sapiens: Thiolester hydrolases (EC 3.1.2), ACOT13 (Q9NPJ3). Source: Crystal structure of human thioesterase superfamily member 2 (PMID 16934754).
  - forward direction; tissue brain; rate law Michaelis-Menten; recombinant; pH 7.5, 25 °C; kcat 0.084 ± 0.006 s^-1, Km(Phenylacetyl-CoA) 0.00024 ± 3e-05 M, concentration(Phenylacetyl-CoA) 8e-06 M, kcat/Km(Phenylacetyl-CoA) 350 M^-1 s^-1
Homo sapiens: acyl-CoA hydrolase (EC 3.1.2.20), ACOT13 (Q9NPJ3). Source: The mechanisms of human hotdog-fold thioesterase 2 (hTHEM2) substrate recognition and catalysis illuminated by a structure and function based analysis (PMID 19170545).
  - forward direction; rate law Michaelis-Menten; recombinant; pH 7.5, 25 °C; kcat/Km(Phenylacetyl-CoA) 350 M^-1 s^-1, kcat 0.084 ± 0.006 s^-1, Km(Phenylacetyl-CoA) 0.00024 ± 3e-05 M
Mus musculus: Thiolester hydrolases (EC 3.1.2), Acot13 (Q9CQR4). Source: Thioesterase superfamily member 2 (Them2)/acyl-CoA thioesterase 13 (Acot13): a homotetrameric hotdog fold thioesterase with selectivity for long-chain fatty acyl-CoAs (PMID 19405909).
  - forward direction; rate law Michaelis-Menten; recombinant; pH 7.5, 37 °C; Vmax 1.997e-06 mol s^-1 g^-1, concentration(Phenylacetyl-CoA) 0 to 0.0001 M, Km(Phenylacetyl-CoA) 0.0001916 M, kcat/Km(Phenylacetyl-CoA) 630 M^-1 s^-1, kcat 0.12 s^-1

Reaction: H2O + Phenylacetyl-CoA <-> Coenzyme A + Phenylacetic acid (SABIO-RK)